Curated chemical-gene interactions, Comparative Toxicogenomics Database (part 2 of 24)
Organism: Homo sapiens

- [NOG protein co-treated with the compound co-treated with dorsomorphin co-treated with 4-(5-benzo(1,3)dioxol-5-yl-4-pyridin-2-yl-1H-imidazol-2-yl)benzamide] results in increased expression of ACTN1 mRNA (PMID 27188386)
- [NOG protein co-treated with the compound co-treated with dorsomorphin co-treated with 4-(5-benzo(1,3)dioxol-5-yl-4-pyridin-2-yl-1H-imidazol-2-yl)benzamide] results in decreased expression of ACTN3 mRNA (PMID 27188386)
- [NOG protein co-treated with the compound co-treated with dorsomorphin co-treated with 4-(5-benzo(1,3)dioxol-5-yl-4-pyridin-2-yl-1H-imidazol-2-yl)benzamide] results in decreased expression of ACVR2B mRNA (PMID 27188386)
- [NOG protein co-treated with the compound co-treated with dorsomorphin co-treated with 4-(5-benzo(1,3)dioxol-5-yl-4-pyridin-2-yl-1H-imidazol-2-yl)benzamide] results in decreased expression of ADA mRNA (PMID 27188386)
- [NOG protein co-treated with the compound co-treated with dorsomorphin co-treated with 4-(5-benzo(1,3)dioxol-5-yl-4-pyridin-2-yl-1H-imidazol-2-yl)benzamide] results in decreased expression of ADA2 mRNA (PMID 27188386)
- [NOG protein co-treated with the compound co-treated with dorsomorphin co-treated with 4-(5-benzo(1,3)dioxol-5-yl-4-pyridin-2-yl-1H-imidazol-2-yl)benzamide] results in decreased expression of ADAM22 mRNA (PMID 27188386)
- [NOG protein co-treated with the compound co-treated with dorsomorphin co-treated with 4-(5-benzo(1,3)dioxol-5-yl-4-pyridin-2-yl-1H-imidazol-2-yl)benzamide] results in increased expression of ADAM28 mRNA (PMID 27188386)
- [NOG protein co-treated with the compound co-treated with dorsomorphin co-treated with 4-(5-benzo(1,3)dioxol-5-yl-4-pyridin-2-yl-1H-imidazol-2-yl)benzamide] results in increased expression of ADAM9 mRNA (PMID 27188386)
- [NOG protein co-treated with the compound co-treated with dorsomorphin co-treated with 4-(5-benzo(1,3)dioxol-5-yl-4-pyridin-2-yl-1H-imidazol-2-yl)benzamide] results in increased expression of ADAMTS1 mRNA (PMID 27188386)
- [NOG protein co-treated with the compound co-treated with dorsomorphin co-treated with 4-(5-benzo(1,3)dioxol-5-yl-4-pyridin-2-yl-1H-imidazol-2-yl)benzamide] results in increased expression of ADAMTS12 mRNA (PMID 27188386)
- [NOG protein co-treated with the compound co-treated with dorsomorphin co-treated with 4-(5-benzo(1,3)dioxol-5-yl-4-pyridin-2-yl-1H-imidazol-2-yl)benzamide] results in increased expression of ADAMTS15 mRNA (PMID 27188386)
- [NOG protein co-treated with the compound co-treated with dorsomorphin co-treated with 4-(5-benzo(1,3)dioxol-5-yl-4-pyridin-2-yl-1H-imidazol-2-yl)benzamide] results in increased expression of ADAMTS16 mRNA (PMID 27188386)
- [NOG protein co-treated with the compound co-treated with dorsomorphin co-treated with 4-(5-benzo(1,3)dioxol-5-yl-4-pyridin-2-yl-1H-imidazol-2-yl)benzamide] results in increased expression of ADAMTS18 mRNA (PMID 27188386)
- [NOG protein co-treated with the compound co-treated with dorsomorphin co-treated with 4-(5-benzo(1,3)dioxol-5-yl-4-pyridin-2-yl-1H-imidazol-2-yl)benzamide] results in decreased expression of ADAMTS2 mRNA (PMID 27188386)
- [NOG protein co-treated with the compound co-treated with dorsomorphin co-treated with 4-(5-benzo(1,3)dioxol-5-yl-4-pyridin-2-yl-1H-imidazol-2-yl)benzamide] results in increased expression of ADAMTS5 mRNA (PMID 27188386)
- [NOG protein co-treated with the compound co-treated with dorsomorphin co-treated with 4-(5-benzo(1,3)dioxol-5-yl-4-pyridin-2-yl-1H-imidazol-2-yl)benzamide] results in decreased expression of ADAT2 mRNA (PMID 27188386)
- [NOG protein co-treated with the compound co-treated with dorsomorphin co-treated with 4-(5-benzo(1,3)dioxol-5-yl-4-pyridin-2-yl-1H-imidazol-2-yl)benzamide] results in decreased expression of ADCY1 mRNA (PMID 27188386)
- [NOG protein co-treated with the compound co-treated with dorsomorphin co-treated with 4-(5-benzo(1,3)dioxol-5-yl-4-pyridin-2-yl-1H-imidazol-2-yl)benzamide] results in decreased expression of ADCY10P1 mRNA (PMID 27188386)
- [NOG protein co-treated with the compound co-treated with dorsomorphin co-treated with 4-(5-benzo(1,3)dioxol-5-yl-4-pyridin-2-yl-1H-imidazol-2-yl)benzamide] results in increased expression of ADCY2 mRNA (PMID 27188386)
- [NOG protein co-treated with the compound co-treated with dorsomorphin co-treated with 4-(5-benzo(1,3)dioxol-5-yl-4-pyridin-2-yl-1H-imidazol-2-yl)benzamide] results in decreased expression of ADCY7 mRNA (PMID 27188386)
- [NOG protein co-treated with the compound co-treated with dorsomorphin co-treated with 4-(5-benzo(1,3)dioxol-5-yl-4-pyridin-2-yl-1H-imidazol-2-yl)benzamide] results in decreased expression of ADD2 mRNA (PMID 27188386)
- [NOG protein co-treated with the compound co-treated with dorsomorphin co-treated with 4-(5-benzo(1,3)dioxol-5-yl-4-pyridin-2-yl-1H-imidazol-2-yl)benzamide] results in decreased expression of ADGRG1 mRNA (PMID 27188386)
- [NOG protein co-treated with the compound co-treated with dorsomorphin co-treated with 4-(5-benzo(1,3)dioxol-5-yl-4-pyridin-2-yl-1H-imidazol-2-yl)benzamide] results in decreased expression of ADGRG2 mRNA (PMID 27188386)
- [NOG protein co-treated with the compound co-treated with dorsomorphin co-treated with 4-(5-benzo(1,3)dioxol-5-yl-4-pyridin-2-yl-1H-imidazol-2-yl)benzamide] results in increased expression of ADGRG6 mRNA (PMID 27188386)
- [NOG protein co-treated with the compound co-treated with dorsomorphin co-treated with 4-(5-benzo(1,3)dioxol-5-yl-4-pyridin-2-yl-1H-imidazol-2-yl)benzamide] results in decreased expression of ADGRL1 mRNA (PMID 27188386)
- [NOG protein co-treated with the compound co-treated with dorsomorphin co-treated with 4-(5-benzo(1,3)dioxol-5-yl-4-pyridin-2-yl-1H-imidazol-2-yl)benzamide] results in increased expression of ADGRL4 mRNA (PMID 27188386)
- [NOG protein co-treated with the compound co-treated with dorsomorphin co-treated with 4-(5-benzo(1,3)dioxol-5-yl-4-pyridin-2-yl-1H-imidazol-2-yl)benzamide] results in decreased expression of ADGRV1 mRNA (PMID 27188386)
- [NOG protein co-treated with the compound co-treated with dorsomorphin co-treated with 4-(5-benzo(1,3)dioxol-5-yl-4-pyridin-2-yl-1H-imidazol-2-yl)benzamide] results in increased expression of ADI1 mRNA (PMID 27188386)
- [NOG protein co-treated with the compound co-treated with dorsomorphin co-treated with 4-(5-benzo(1,3)dioxol-5-yl-4-pyridin-2-yl-1H-imidazol-2-yl)benzamide] results in increased expression of ADM mRNA (PMID 27188386)
- [NOG protein co-treated with the compound co-treated with dorsomorphin co-treated with 4-(5-benzo(1,3)dioxol-5-yl-4-pyridin-2-yl-1H-imidazol-2-yl)benzamide] results in decreased expression of ADNP2 mRNA (PMID 27188386)
- [NOG protein co-treated with the compound co-treated with dorsomorphin co-treated with 4-(5-benzo(1,3)dioxol-5-yl-4-pyridin-2-yl-1H-imidazol-2-yl)benzamide] results in decreased expression of ADORA1 mRNA (PMID 27188386)
- [NOG protein co-treated with the compound co-treated with dorsomorphin co-treated with 4-(5-benzo(1,3)dioxol-5-yl-4-pyridin-2-yl-1H-imidazol-2-yl)benzamide] results in increased expression of ADRA2A mRNA (PMID 27188386)
- [NOG protein co-treated with the compound co-treated with dorsomorphin co-treated with 4-(5-benzo(1,3)dioxol-5-yl-4-pyridin-2-yl-1H-imidazol-2-yl)benzamide] results in increased expression of ADRB1 mRNA (PMID 27188386)
- [NOG protein co-treated with the compound co-treated with dorsomorphin co-treated with 4-(5-benzo(1,3)dioxol-5-yl-4-pyridin-2-yl-1H-imidazol-2-yl)benzamide] results in decreased expression of ADSS1 mRNA (PMID 27188386)
- [NOG protein co-treated with the compound co-treated with dorsomorphin co-treated with 4-(5-benzo(1,3)dioxol-5-yl-4-pyridin-2-yl-1H-imidazol-2-yl)benzamide] results in decreased expression of AEBP2 mRNA (PMID 27188386)
- [NOG protein co-treated with the compound co-treated with dorsomorphin co-treated with 4-(5-benzo(1,3)dioxol-5-yl-4-pyridin-2-yl-1H-imidazol-2-yl)benzamide] results in increased expression of AFAP1 mRNA (PMID 27188386)
- [NOG protein co-treated with the compound co-treated with dorsomorphin co-treated with 4-(5-benzo(1,3)dioxol-5-yl-4-pyridin-2-yl-1H-imidazol-2-yl)benzamide] results in increased expression of AFAP1L1 mRNA (PMID 27188386)
- [NOG protein co-treated with the compound co-treated with dorsomorphin co-treated with 4-(5-benzo(1,3)dioxol-5-yl-4-pyridin-2-yl-1H-imidazol-2-yl)benzamide] results in decreased expression of AFDN-DT mRNA (PMID 27188386)
- [NOG protein co-treated with the compound co-treated with dorsomorphin co-treated with 4-(5-benzo(1,3)dioxol-5-yl-4-pyridin-2-yl-1H-imidazol-2-yl)benzamide] results in increased expression of AFF3 mRNA (PMID 27188386)
- [NOG protein co-treated with the compound co-treated with dorsomorphin co-treated with 4-(5-benzo(1,3)dioxol-5-yl-4-pyridin-2-yl-1H-imidazol-2-yl)benzamide] results in increased expression of AFF4 mRNA (PMID 27188386)
- [NOG protein co-treated with the compound co-treated with dorsomorphin co-treated with 4-(5-benzo(1,3)dioxol-5-yl-4-pyridin-2-yl-1H-imidazol-2-yl)benzamide] results in increased expression of AFP mRNA (PMID 27188386)
- [NOG protein co-treated with the compound co-treated with dorsomorphin co-treated with 4-(5-benzo(1,3)dioxol-5-yl-4-pyridin-2-yl-1H-imidazol-2-yl)benzamide] results in decreased expression of AGBL2 mRNA (PMID 27188386)
- [NOG protein co-treated with the compound co-treated with dorsomorphin co-treated with 4-(5-benzo(1,3)dioxol-5-yl-4-pyridin-2-yl-1H-imidazol-2-yl)benzamide] results in increased expression of AGBL5 mRNA (PMID 27188386)
- [NOG protein co-treated with the compound co-treated with dorsomorphin co-treated with 4-(5-benzo(1,3)dioxol-5-yl-4-pyridin-2-yl-1H-imidazol-2-yl)benzamide] results in decreased expression of AGO4 mRNA (PMID 27188386)
- [NOG protein co-treated with the compound co-treated with dorsomorphin co-treated with 4-(5-benzo(1,3)dioxol-5-yl-4-pyridin-2-yl-1H-imidazol-2-yl)benzamide] results in increased expression of AGPAT3 mRNA (PMID 27188386)
- [NOG protein co-treated with the compound co-treated with dorsomorphin co-treated with 4-(5-benzo(1,3)dioxol-5-yl-4-pyridin-2-yl-1H-imidazol-2-yl)benzamide] results in increased expression of AHNAK mRNA (PMID 27188386)
- [NOG protein co-treated with the compound co-treated with dorsomorphin co-treated with 4-(5-benzo(1,3)dioxol-5-yl-4-pyridin-2-yl-1H-imidazol-2-yl)benzamide] results in increased expression of AHNAK2 mRNA (PMID 27188386)
- [NOG protein co-treated with the compound co-treated with dorsomorphin co-treated with 4-(5-benzo(1,3)dioxol-5-yl-4-pyridin-2-yl-1H-imidazol-2-yl)benzamide] results in increased expression of AIFM2 mRNA (PMID 27188386)
- [NOG protein co-treated with the compound co-treated with dorsomorphin co-treated with 4-(5-benzo(1,3)dioxol-5-yl-4-pyridin-2-yl-1H-imidazol-2-yl)benzamide] results in increased expression of AIG1 mRNA (PMID 27188386)
- [NOG protein co-treated with the compound co-treated with dorsomorphin co-treated with 4-(5-benzo(1,3)dioxol-5-yl-4-pyridin-2-yl-1H-imidazol-2-yl)benzamide] results in increased expression of AJAP1 mRNA (PMID 27188386)
- [NOG protein co-treated with the compound co-treated with dorsomorphin co-treated with 4-(5-benzo(1,3)dioxol-5-yl-4-pyridin-2-yl-1H-imidazol-2-yl)benzamide] results in increased expression of AK3 mRNA (PMID 27188386)
- [NOG protein co-treated with the compound co-treated with dorsomorphin co-treated with 4-(5-benzo(1,3)dioxol-5-yl-4-pyridin-2-yl-1H-imidazol-2-yl)benzamide] results in increased expression of AK4 mRNA (PMID 27188386)
- [NOG protein co-treated with the compound co-treated with dorsomorphin co-treated with 4-(5-benzo(1,3)dioxol-5-yl-4-pyridin-2-yl-1H-imidazol-2-yl)benzamide] results in decreased expression of AK5 mRNA (PMID 27188386)
- [NOG protein co-treated with the compound co-treated with dorsomorphin co-treated with 4-(5-benzo(1,3)dioxol-5-yl-4-pyridin-2-yl-1H-imidazol-2-yl)benzamide] results in decreased expression of AK7 mRNA (PMID 27188386)
- [NOG protein co-treated with the compound co-treated with dorsomorphin co-treated with 4-(5-benzo(1,3)dioxol-5-yl-4-pyridin-2-yl-1H-imidazol-2-yl)benzamide] results in increased expression of AKAP10 mRNA (PMID 27188386)
- [NOG protein co-treated with the compound co-treated with dorsomorphin co-treated with 4-(5-benzo(1,3)dioxol-5-yl-4-pyridin-2-yl-1H-imidazol-2-yl)benzamide] results in increased expression of AKAP19 mRNA (PMID 27188386)
- [NOG protein co-treated with the compound co-treated with dorsomorphin co-treated with 4-(5-benzo(1,3)dioxol-5-yl-4-pyridin-2-yl-1H-imidazol-2-yl)benzamide] results in increased expression of AKR1B10 mRNA (PMID 27188386)
- [NOG protein co-treated with the compound co-treated with dorsomorphin co-treated with 4-(5-benzo(1,3)dioxol-5-yl-4-pyridin-2-yl-1H-imidazol-2-yl)benzamide] results in increased expression of AKR1C1 mRNA (PMID 27188386)
- [NOG protein co-treated with the compound co-treated with dorsomorphin co-treated with 4-(5-benzo(1,3)dioxol-5-yl-4-pyridin-2-yl-1H-imidazol-2-yl)benzamide] results in increased expression of AKR1C2 mRNA (PMID 27188386)
- [NOG protein co-treated with the compound co-treated with dorsomorphin co-treated with 4-(5-benzo(1,3)dioxol-5-yl-4-pyridin-2-yl-1H-imidazol-2-yl)benzamide] results in increased expression of AKR1C3 mRNA (PMID 27188386)
- [NOG protein co-treated with the compound co-treated with dorsomorphin co-treated with 4-(5-benzo(1,3)dioxol-5-yl-4-pyridin-2-yl-1H-imidazol-2-yl)benzamide] results in increased expression of ALCAM mRNA (PMID 27188386)
- [NOG protein co-treated with the compound co-treated with dorsomorphin co-treated with 4-(5-benzo(1,3)dioxol-5-yl-4-pyridin-2-yl-1H-imidazol-2-yl)benzamide] results in decreased expression of ALDH1A2 mRNA (PMID 27188386)
- [NOG protein co-treated with the compound co-treated with dorsomorphin co-treated with 4-(5-benzo(1,3)dioxol-5-yl-4-pyridin-2-yl-1H-imidazol-2-yl)benzamide] results in increased expression of ALDH1A3 mRNA (PMID 27188386)
- [NOG protein co-treated with the compound co-treated with dorsomorphin co-treated with 4-(5-benzo(1,3)dioxol-5-yl-4-pyridin-2-yl-1H-imidazol-2-yl)benzamide] results in increased expression of ALDH1L2 mRNA (PMID 27188386)
- [NOG protein co-treated with the compound co-treated with dorsomorphin co-treated with 4-(5-benzo(1,3)dioxol-5-yl-4-pyridin-2-yl-1H-imidazol-2-yl)benzamide] results in decreased expression of ALDOC mRNA (PMID 27188386)
- [NOG protein co-treated with the compound co-treated with dorsomorphin co-treated with 4-(5-benzo(1,3)dioxol-5-yl-4-pyridin-2-yl-1H-imidazol-2-yl)benzamide] results in decreased expression of ALG10B mRNA (PMID 27188386)
- [NOG protein co-treated with the compound co-treated with dorsomorphin co-treated with 4-(5-benzo(1,3)dioxol-5-yl-4-pyridin-2-yl-1H-imidazol-2-yl)benzamide] results in increased expression of ALKAL2 mRNA (PMID 27188386)
- [NOG protein co-treated with the compound co-treated with dorsomorphin co-treated with 4-(5-benzo(1,3)dioxol-5-yl-4-pyridin-2-yl-1H-imidazol-2-yl)benzamide] results in decreased expression of ALMS1-IT1 mRNA (PMID 27188386)
- [NOG protein co-treated with the compound co-treated with dorsomorphin co-treated with 4-(5-benzo(1,3)dioxol-5-yl-4-pyridin-2-yl-1H-imidazol-2-yl)benzamide] results in increased expression of ALPK2 mRNA (PMID 27188386)
- [NOG protein co-treated with the compound co-treated with dorsomorphin co-treated with 4-(5-benzo(1,3)dioxol-5-yl-4-pyridin-2-yl-1H-imidazol-2-yl)benzamide] results in increased expression of ALX1 mRNA (PMID 27188386)
- [NOG protein co-treated with the compound co-treated with dorsomorphin co-treated with 4-(5-benzo(1,3)dioxol-5-yl-4-pyridin-2-yl-1H-imidazol-2-yl)benzamide] results in increased expression of AMBP mRNA (PMID 27188386)
- [NOG protein co-treated with the compound co-treated with dorsomorphin co-treated with 4-(5-benzo(1,3)dioxol-5-yl-4-pyridin-2-yl-1H-imidazol-2-yl)benzamide] results in increased expression of AMIGO2 mRNA (PMID 27188386)
- [NOG protein co-treated with the compound co-treated with dorsomorphin co-treated with 4-(5-benzo(1,3)dioxol-5-yl-4-pyridin-2-yl-1H-imidazol-2-yl)benzamide] results in increased expression of AMOT mRNA (PMID 27188386)
- [NOG protein co-treated with the compound co-treated with dorsomorphin co-treated with 4-(5-benzo(1,3)dioxol-5-yl-4-pyridin-2-yl-1H-imidazol-2-yl)benzamide] results in increased expression of AMOTL1 mRNA (PMID 27188386)
- [NOG protein co-treated with the compound co-treated with dorsomorphin co-treated with 4-(5-benzo(1,3)dioxol-5-yl-4-pyridin-2-yl-1H-imidazol-2-yl)benzamide] results in increased expression of AMOTL2 mRNA (PMID 27188386)
- [NOG protein co-treated with the compound co-treated with dorsomorphin co-treated with 4-(5-benzo(1,3)dioxol-5-yl-4-pyridin-2-yl-1H-imidazol-2-yl)benzamide] results in decreased expression of AMPH mRNA (PMID 27188386)
- [NOG protein co-treated with the compound co-treated with dorsomorphin co-treated with 4-(5-benzo(1,3)dioxol-5-yl-4-pyridin-2-yl-1H-imidazol-2-yl)benzamide] results in decreased expression of ANAPC1 mRNA (PMID 27188386)
- [NOG protein co-treated with the compound co-treated with dorsomorphin co-treated with 4-(5-benzo(1,3)dioxol-5-yl-4-pyridin-2-yl-1H-imidazol-2-yl)benzamide] results in increased expression of ANGPT1 mRNA (PMID 27188386)
- [NOG protein co-treated with the compound co-treated with dorsomorphin co-treated with 4-(5-benzo(1,3)dioxol-5-yl-4-pyridin-2-yl-1H-imidazol-2-yl)benzamide] results in increased expression of ANGPT2 mRNA (PMID 27188386)
- [NOG protein co-treated with the compound co-treated with dorsomorphin co-treated with 4-(5-benzo(1,3)dioxol-5-yl-4-pyridin-2-yl-1H-imidazol-2-yl)benzamide] results in increased expression of ANK1 mRNA (PMID 27188386)
- [NOG protein co-treated with the compound co-treated with dorsomorphin co-treated with 4-(5-benzo(1,3)dioxol-5-yl-4-pyridin-2-yl-1H-imidazol-2-yl)benzamide] results in increased expression of ANK3 mRNA (PMID 27188386)
- [NOG protein co-treated with the compound co-treated with dorsomorphin co-treated with 4-(5-benzo(1,3)dioxol-5-yl-4-pyridin-2-yl-1H-imidazol-2-yl)benzamide] results in decreased expression of ANKDD1A mRNA (PMID 27188386)
- [NOG protein co-treated with the compound co-treated with dorsomorphin co-treated with 4-(5-benzo(1,3)dioxol-5-yl-4-pyridin-2-yl-1H-imidazol-2-yl)benzamide] results in decreased expression of ANKHD1 mRNA (PMID 27188386)
- [NOG protein co-treated with the compound co-treated with dorsomorphin co-treated with 4-(5-benzo(1,3)dioxol-5-yl-4-pyridin-2-yl-1H-imidazol-2-yl)benzamide] results in decreased expression of ANKLE1 mRNA (PMID 27188386)
- [NOG protein co-treated with the compound co-treated with dorsomorphin co-treated with 4-(5-benzo(1,3)dioxol-5-yl-4-pyridin-2-yl-1H-imidazol-2-yl)benzamide] results in increased expression of ANKRD1 mRNA (PMID 27188386)
- [NOG protein co-treated with the compound co-treated with dorsomorphin co-treated with 4-(5-benzo(1,3)dioxol-5-yl-4-pyridin-2-yl-1H-imidazol-2-yl)benzamide] results in increased expression of ANKRD18A mRNA (PMID 27188386)
- [NOG protein co-treated with the compound co-treated with dorsomorphin co-treated with 4-(5-benzo(1,3)dioxol-5-yl-4-pyridin-2-yl-1H-imidazol-2-yl)benzamide] results in increased expression of ANKRD22 mRNA (PMID 27188386)
- [NOG protein co-treated with the compound co-treated with dorsomorphin co-treated with 4-(5-benzo(1,3)dioxol-5-yl-4-pyridin-2-yl-1H-imidazol-2-yl)benzamide] results in increased expression of ANKRD33B mRNA (PMID 27188386)
- [NOG protein co-treated with the compound co-treated with dorsomorphin co-treated with 4-(5-benzo(1,3)dioxol-5-yl-4-pyridin-2-yl-1H-imidazol-2-yl)benzamide] results in decreased expression of ANKRD35 mRNA (PMID 27188386)
- [NOG protein co-treated with the compound co-treated with dorsomorphin co-treated with 4-(5-benzo(1,3)dioxol-5-yl-4-pyridin-2-yl-1H-imidazol-2-yl)benzamide] results in increased expression of ANKRD36B mRNA (PMID 27188386)
- [NOG protein co-treated with the compound co-treated with dorsomorphin co-treated with 4-(5-benzo(1,3)dioxol-5-yl-4-pyridin-2-yl-1H-imidazol-2-yl)benzamide] results in decreased expression of ANKRD50 mRNA (PMID 27188386)
- [NOG protein co-treated with the compound co-treated with dorsomorphin co-treated with 4-(5-benzo(1,3)dioxol-5-yl-4-pyridin-2-yl-1H-imidazol-2-yl)benzamide] results in decreased expression of ANKRD6 mRNA (PMID 27188386)
- [NOG protein co-treated with the compound co-treated with dorsomorphin co-treated with 4-(5-benzo(1,3)dioxol-5-yl-4-pyridin-2-yl-1H-imidazol-2-yl)benzamide] results in decreased expression of ANKRD9 mRNA (PMID 27188386)
- [NOG protein co-treated with the compound co-treated with dorsomorphin co-treated with 4-(5-benzo(1,3)dioxol-5-yl-4-pyridin-2-yl-1H-imidazol-2-yl)benzamide] results in increased expression of ANKS1B mRNA (PMID 27188386)
- [NOG protein co-treated with the compound co-treated with dorsomorphin co-treated with 4-(5-benzo(1,3)dioxol-5-yl-4-pyridin-2-yl-1H-imidazol-2-yl)benzamide] results in increased expression of ANO4 mRNA (PMID 27188386)
- [NOG protein co-treated with the compound co-treated with dorsomorphin co-treated with 4-(5-benzo(1,3)dioxol-5-yl-4-pyridin-2-yl-1H-imidazol-2-yl)benzamide] results in decreased expression of ANO5 mRNA (PMID 27188386)
- [NOG protein co-treated with the compound co-treated with dorsomorphin co-treated with 4-(5-benzo(1,3)dioxol-5-yl-4-pyridin-2-yl-1H-imidazol-2-yl)benzamide] results in increased expression of ANO6 mRNA (PMID 27188386)
- [NOG protein co-treated with the compound co-treated with dorsomorphin co-treated with 4-(5-benzo(1,3)dioxol-5-yl-4-pyridin-2-yl-1H-imidazol-2-yl)benzamide] results in decreased expression of ANOS1 mRNA (PMID 27188386)
- [NOG protein co-treated with the compound co-treated with dorsomorphin co-treated with 4-(5-benzo(1,3)dioxol-5-yl-4-pyridin-2-yl-1H-imidazol-2-yl)benzamide] results in increased expression of ANTXR1 mRNA (PMID 27188386)
- [NOG protein co-treated with the compound co-treated with dorsomorphin co-treated with 4-(5-benzo(1,3)dioxol-5-yl-4-pyridin-2-yl-1H-imidazol-2-yl)benzamide] results in increased expression of ANXA1 mRNA (PMID 27188386)
- [NOG protein co-treated with the compound co-treated with dorsomorphin co-treated with 4-(5-benzo(1,3)dioxol-5-yl-4-pyridin-2-yl-1H-imidazol-2-yl)benzamide] results in increased expression of ANXA11 mRNA (PMID 27188386)
- [NOG protein co-treated with the compound co-treated with dorsomorphin co-treated with 4-(5-benzo(1,3)dioxol-5-yl-4-pyridin-2-yl-1H-imidazol-2-yl)benzamide] results in increased expression of ANXA2 mRNA (PMID 27188386)
- [NOG protein co-treated with the compound co-treated with dorsomorphin co-treated with 4-(5-benzo(1,3)dioxol-5-yl-4-pyridin-2-yl-1H-imidazol-2-yl)benzamide] results in increased expression of ANXA2P1 mRNA (PMID 27188386)
- [NOG protein co-treated with the compound co-treated with dorsomorphin co-treated with 4-(5-benzo(1,3)dioxol-5-yl-4-pyridin-2-yl-1H-imidazol-2-yl)benzamide] results in increased expression of ANXA2P2 mRNA (PMID 27188386)
- [NOG protein co-treated with the compound co-treated with dorsomorphin co-treated with 4-(5-benzo(1,3)dioxol-5-yl-4-pyridin-2-yl-1H-imidazol-2-yl)benzamide] results in increased expression of ANXA2P3 mRNA (PMID 27188386)
- [NOG protein co-treated with the compound co-treated with dorsomorphin co-treated with 4-(5-benzo(1,3)dioxol-5-yl-4-pyridin-2-yl-1H-imidazol-2-yl)benzamide] results in increased expression of ANXA3 mRNA (PMID 27188386)
- [NOG protein co-treated with the compound co-treated with dorsomorphin co-treated with 4-(5-benzo(1,3)dioxol-5-yl-4-pyridin-2-yl-1H-imidazol-2-yl)benzamide] results in increased expression of ANXA4 mRNA (PMID 27188386)
- [NOG protein co-treated with the compound co-treated with dorsomorphin co-treated with 4-(5-benzo(1,3)dioxol-5-yl-4-pyridin-2-yl-1H-imidazol-2-yl)benzamide] results in increased expression of ANXA5 mRNA (PMID 27188386)
- [NOG protein co-treated with the compound co-treated with dorsomorphin co-treated with 4-(5-benzo(1,3)dioxol-5-yl-4-pyridin-2-yl-1H-imidazol-2-yl)benzamide] results in increased expression of ANXA9 mRNA (PMID 27188386)
- [NOG protein co-treated with the compound co-treated with dorsomorphin co-treated with 4-(5-benzo(1,3)dioxol-5-yl-4-pyridin-2-yl-1H-imidazol-2-yl)benzamide] results in decreased expression of AOX1 mRNA (PMID 27188386)
- [NOG protein co-treated with the compound co-treated with dorsomorphin co-treated with 4-(5-benzo(1,3)dioxol-5-yl-4-pyridin-2-yl-1H-imidazol-2-yl)benzamide] results in increased expression of AP1S1 mRNA (PMID 27188386)
- [NOG protein co-treated with the compound co-treated with dorsomorphin co-treated with 4-(5-benzo(1,3)dioxol-5-yl-4-pyridin-2-yl-1H-imidazol-2-yl)benzamide] results in decreased expression of AP1S2 mRNA (PMID 27188386)
- [NOG protein co-treated with the compound co-treated with dorsomorphin co-treated with 4-(5-benzo(1,3)dioxol-5-yl-4-pyridin-2-yl-1H-imidazol-2-yl)benzamide] results in increased expression of AP1S2 mRNA (PMID 27188386)
- [NOG protein co-treated with the compound co-treated with dorsomorphin co-treated with 4-(5-benzo(1,3)dioxol-5-yl-4-pyridin-2-yl-1H-imidazol-2-yl)benzamide] results in increased expression of AP1S3 mRNA (PMID 27188386)
- [NOG protein co-treated with the compound co-treated with dorsomorphin co-treated with 4-(5-benzo(1,3)dioxol-5-yl-4-pyridin-2-yl-1H-imidazol-2-yl)benzamide] results in decreased expression of AP3S2 mRNA (PMID 27188386)
- [NOG protein co-treated with the compound co-treated with dorsomorphin co-treated with 4-(5-benzo(1,3)dioxol-5-yl-4-pyridin-2-yl-1H-imidazol-2-yl)benzamide] results in decreased expression of APBA2 mRNA (PMID 27188386)
- [NOG protein co-treated with the compound co-treated with dorsomorphin co-treated with 4-(5-benzo(1,3)dioxol-5-yl-4-pyridin-2-yl-1H-imidazol-2-yl)benzamide] results in increased expression of APLP2 mRNA (PMID 27188386)
- [NOG protein co-treated with the compound co-treated with dorsomorphin co-treated with 4-(5-benzo(1,3)dioxol-5-yl-4-pyridin-2-yl-1H-imidazol-2-yl)benzamide] results in increased expression of APOA1 mRNA (PMID 27188386)
- [NOG protein co-treated with the compound co-treated with dorsomorphin co-treated with 4-(5-benzo(1,3)dioxol-5-yl-4-pyridin-2-yl-1H-imidazol-2-yl)benzamide] results in increased expression of APOA2 mRNA (PMID 27188386)
- [NOG protein co-treated with the compound co-treated with dorsomorphin co-treated with 4-(5-benzo(1,3)dioxol-5-yl-4-pyridin-2-yl-1H-imidazol-2-yl)benzamide] results in increased expression of APOB mRNA (PMID 27188386)
- [NOG protein co-treated with the compound co-treated with dorsomorphin co-treated with 4-(5-benzo(1,3)dioxol-5-yl-4-pyridin-2-yl-1H-imidazol-2-yl)benzamide] results in increased expression of APOLD1 mRNA (PMID 27188386)
- [NOG protein co-treated with the compound co-treated with dorsomorphin co-treated with 4-(5-benzo(1,3)dioxol-5-yl-4-pyridin-2-yl-1H-imidazol-2-yl)benzamide] results in decreased expression of APOM mRNA (PMID 27188386)
- [NOG protein co-treated with the compound co-treated with dorsomorphin co-treated with 4-(5-benzo(1,3)dioxol-5-yl-4-pyridin-2-yl-1H-imidazol-2-yl)benzamide] results in increased expression of AQP4-AS1 mRNA (PMID 27188386)
- [NOG protein co-treated with the compound co-treated with dorsomorphin co-treated with 4-(5-benzo(1,3)dioxol-5-yl-4-pyridin-2-yl-1H-imidazol-2-yl)benzamide] affects the expression of ARAP2 mRNA (PMID 27188386)
- [NOG protein co-treated with the compound co-treated with dorsomorphin co-treated with 4-(5-benzo(1,3)dioxol-5-yl-4-pyridin-2-yl-1H-imidazol-2-yl)benzamide] results in increased expression of AREG mRNA (PMID 27188386)
- [NOG protein co-treated with the compound co-treated with dorsomorphin co-treated with 4-(5-benzo(1,3)dioxol-5-yl-4-pyridin-2-yl-1H-imidazol-2-yl)benzamide] results in decreased expression of ARFGEF3 mRNA (PMID 27188386)
- [NOG protein co-treated with the compound co-treated with dorsomorphin co-treated with 4-(5-benzo(1,3)dioxol-5-yl-4-pyridin-2-yl-1H-imidazol-2-yl)benzamide] results in decreased expression of ARHGAP15 mRNA (PMID 27188386)
- [NOG protein co-treated with the compound co-treated with dorsomorphin co-treated with 4-(5-benzo(1,3)dioxol-5-yl-4-pyridin-2-yl-1H-imidazol-2-yl)benzamide] results in increased expression of ARHGAP18 mRNA (PMID 27188386)
- [NOG protein co-treated with the compound co-treated with dorsomorphin co-treated with 4-(5-benzo(1,3)dioxol-5-yl-4-pyridin-2-yl-1H-imidazol-2-yl)benzamide] results in decreased expression of ARHGAP19 mRNA (PMID 27188386)
- [NOG protein co-treated with the compound co-treated with dorsomorphin co-treated with 4-(5-benzo(1,3)dioxol-5-yl-4-pyridin-2-yl-1H-imidazol-2-yl)benzamide] results in decreased expression of ARHGAP22 mRNA (PMID 27188386)
- [NOG protein co-treated with the compound co-treated with dorsomorphin co-treated with 4-(5-benzo(1,3)dioxol-5-yl-4-pyridin-2-yl-1H-imidazol-2-yl)benzamide] results in increased expression of ARHGAP23 mRNA (PMID 27188386)

Compound: Phenylmercuric Acetate (MeSH D010662)
